MNXR156653: R 3 Hydroxy 7 phenylheptanoic acid exchange

Reaction: 3 Hydroxy 7 phenylheptanoic acid (MNXM1092455) [side 1] = 3 Hydroxy 7 phenylheptanoic acid (MNXM1092455) [side 2]
Mass and charge balanced. Transport between compartments.

The same reaction in each source database:
- BiGG EX_R_3hphpa_e (R 3 Hydroxy 7 phenylheptanoic acid exchange): 3 Hydroxy 7 phenylheptanoic acid [model boundary] = 3 Hydroxy 7 phenylheptanoic acid [extracellular]
- BiGG RHAP70tex (R 3 Hydroxyphenyl acid transport diffusion C70 extracellularperiplasm): 3 Hydroxy 7 phenylheptanoic acid [extracellular] = 3 Hydroxy 7 phenylheptanoic acid [periplasm]
- BiGG RHAP70tpp (R 3 Hydroxyphenyl acid transport diffusion C70 periplasm): 3 Hydroxy 7 phenylheptanoic acid [cytosol] = 3 Hydroxy 7 phenylheptanoic acid [periplasm]
